Curated chemical-gene interactions, Comparative Toxicogenomics Database
Organism: Homo sapiens

The compound results in decreased expression of protein:
- BCL2, BCL2L1, BID, CCNB1, CDK2, CDK4, MDM2, RB1 (PMID 20833159)

The compound results in increased expression of protein:
- CDKN1A, CDKN1B, TP53 (PMID 20833159)

The compound affects the localization of protein:
- ESR1, ESR2 (PMID 20833159)

The compound results in decreased expression of:
- ESR1, ESR2 (PMID 20833159)

The compound analog results in increased phosphorylation of protein:
- AKT1 (PMID 21491949)

The compound results in increased phosphorylation of protein:
- AKT1 (PMID 21491949)

The compound results in increased expression of protein modified form:
- CASP3 (PMID 20833159)

The compound results in decreased expression of protein modified form:
- RB1 (PMID 20833159)

Compound: homocastasterone (MeSH C070164)
